Regulon: BirA regulon
Species: Clostridium nexile DSM 1787
Database: RegPrecise 3
Biological process: Biotin biosynthesis
Effector: Biotin
Regulator family: BirA
Regulator locus tag: CLONEX_00545
Regulog: BirA - Clostridia-3
Regulator type: Transcription factor
Regulation mode: repressor
Size: 1 genes in 1 operons
Method: comparative genomics reconstruction; positions are relative to the first gene's start codon

Regulated operons:
- bioY. Site: TTGTTAAC-(15)-GTTGACAA at -85 (score 9). Genes: bioY (CLONEX_00515): Substrate-specific component BioY of biotin ECF transporter.
